MNXR197604: RXN-10754.c

Reaction: Aloin (MNXM1372038) = chrysophanol-9-anthrone (MNXM8421)
Not balanced or not checked.

The same reaction in each source database:
- ModelSEED rxn21101 (RXN-10754.c): Chrysarobin = Aloin
